Causal activity model. Organism: Mus musculus.

1. activity of Scn3a [PMID 24440715]
   part of: behavioral response to pain [PMID 24440715]

2. activity of Scn9a [PMID 24440715]
   part of: behavioral response to pain [PMID 24440715]

3. activity of Scn10a [PMID 24440715]
   part of: behavioral response to pain [PMID 24440715]

4. activity of Scn11a [PMID 24440715]
   part of: behavioral response to pain [PMID 24440715]

Gene products: Scn10a, Scn11a, Scn3a, Scn9a

Model: Scn11a mouse PMID:24440715